MNXR131900: purine-nucleoside phosphorylase

Reaction: arsenate (MNXM1137656) + 2'-deoxyadenosine (MNXM625) = 2-Deoxy-D-ribose 1-arsenate (MNXM163653) + adenine (MNXM168)
Not balanced or not checked.
Compounds:
- arsenate (MNXM1137656; chebi:48597), HAsO4, charge -2, SMILES [H]O[As](=O)([O-])[O-]
- 2'-deoxyadenosine (MNXM625; chebi:17256), C10H13N5O3, charge 0, SMILES NC1=NC=NC2=C1N=CN2[C@H]1C[C@H](O)[C@@H](CO)O1
- 2-Deoxy-D-ribose 1-arsenate (MNXM163653; sabiorkM:28630)
- adenine (MNXM168; chebi:16708), C5H5N5, charge 0, SMILES NC1=C2N=CNC2=NC=N1
EC numbers: 2.4.2.1 (purine-nucleoside phosphorylase)

The same reaction in each source database:
- SABIO-RK 13269: Deoxyadenosine + Arsenate = Adenine + 2-Deoxy-D-ribose 1-arsenate
